Possible Homo sapiens genes, matched automatically to the figure's text: AMT, DLD, GCSH, GLDC

Caption: Glycine synthesis and degradation. The figure shows a schematic representation of glycine synthesis and degradation. SHMTs are the two serine hydroxymethyltransferase isoforms that catalyze the synthesis of glycine from serine, a reaction coupled with the conversion of tetrahydrofolate (THF) to 5,10-methylene THF. AMT, aminomethyltransferase; DLD, dihydrolipoamide dehydrogenase; GCSH, glycine cleavage system protein H and GLDC, glycine dehydrogenase, are components of the multiple-enzyme glycine cleavage system, the major pathway for glycine degradation.
Paper: Glycine and a Glycine Dehydrogenase (GLDC) SNP as Citalopram/Escitalopram Response Biomarkers in Depression: Pharmacometabolomics-informed Pharmacogenomics. Yuan Ji, et al. Clin Pharmacol Ther. ;89(1):97-104. PMC3034442, F3
Pathway figure: Glycine synthesis and degradation
